CCP110
Type: protein
Organism: Homo sapiens
Identifier: O43303
Protein name: Centriolar coiled-coil protein of 110 kDa

Curated causal relations that act on it:
- CDK2 (Cyclin-dependent kinase 2) down-regulates the activity of CCP110 by phosphorylation at Ser400 (PINACELsPKGKEQA), Ser170 (RDSEGFNsPKQCDSS), Thr194 (FPKTSSAtPQETLIS), Ser372 (PSPEPSMsPKMHRRR), Ser516 (ASSQCIAsPNFGTVS), Ser366 (GSYAKLPsPEPSMSP), Thr566 (NTRQQMDtPMVSCGN), Ser45 (FHGVAILsPLLNIEK).
  Evidence (PMID 12361598; in vitro): GST-tagged recombinant CP110 (GST-wt) was robustly phosphorylated by cyclin E/CDK2 (Figure 2A). Expression of a mutant derivative of CP110 refractory to CDK phosphorylation provokes marked polyploidy. We localized the majority (nine of ten) of potential CDK2 phosphorylation sites in CP110 to an amino-terminal fragment (GST-ΔN1; Figure 1B)
- CCNF (Cyclin-F) destabilizes CCP110 by ubiquitination.
  Evidence (PMID 20596027; Homo sapiens): Using a mode of substrate binding distinct from other F-box protein-substrate pairs, CP110 and Cyclin F physically associate on the centrioles during the G2 phase of the cell cycle, and CP110 is ubiquitylated by the SCF(Cyclin F) ubiquitin ligase complex, leading to its degradation.